This schematic shows the numerous pro-inflammatory mediators produced by peri-implant tissue and immune cells reacting to implant debris, which can negatively affect bone turnover
A review of the biologic effects of spine implant debris: Fact from fiction. Nadim James Hallab. SAS J. 2009;3(4):143-160. PMC4365602, F7

This schematic shows the numerous pro-inflammatory mediators produced by peri-implant tissue and immune cells reacting to implant debris, which can negatively affect bone turnover. The pro-inflammatory cytokines IL-1, IL-6, and TNF-alpha are thought to be some of the most potent cytokines in this cascade of signaling. The inflammasome pathway within cells such as macrophages has recently been reported to be central to implant debris mediated pro-inflammatory reactivity. Ingestion of the debris phagocytosis results in the release of pro-inflammatory cytokines that affect local cell types and induce a widening zone of soft-tissue damage and inflammation. (Courtesy of BioEngineering Solutions Inc)

Text mining of the figure suggests these Homo sapiens genes: IL18, IL16, IL1B
